Structure and genetic context of the thiS motif
Genome-wide discovery of structured noncoding RNAs in bacteria. Shira Stav, et al. BMC Microbiol. 2019;19:66. PMC6429828, F4

Structure and genetic context of the thiS motif. a Consensus sequence and secondary structure model for the thiS motif. Annotations are as described for Fig. . The P0 stem is predicted to exist if the lower portion of P1 fails to form. b (Top) Distribution of gene associations for the ~ 700 thiS motif representatives in bacteria. The chart incorporates the first five genes downstream of the thiS motif, and has a total of 1922 entries. These genes, which are typically in the thiS operon, are counted individually. (Bottom) Protein products of the genes abbreviated here, when known, catalyze the reaction steps for thiamin biosynthesis depicted in c. c The biosynthetic pathway of TPP in Bacillus subtilis. Acronyms starting from the top left are: aminoimidazole ribotide (AIR), hydroxymethyl-pyrimidine (HMP) hydroxymethyl-pyrimidine phosphate (HMP-P), hydroxymethyl-pyrimidine pyrophosphate (HMP-PP), hydroxyethyl-thiazole (HET), hydroxyethyl-thiazole phosphate (HET-P), thiamin monophosphate (TMP), and thiamin pyrophosphate (TPP). TMP (green shaded box) is formed by fusing the two compounds HMP-PP (blue shaded box) and HET-P (gold shaded box). Note that both HET-P and TPP can be synthesized through a salvage pathway starting with HET and thiamin, respectively. HMP-PP and HET-P were proposed as the top ligand candidates for the thiS riboswitch candidate. Metabolic scheme is based on that published previously []
